Ruvbl1: innate immunity interactions
Curated in InnateDB. Organism: Mus musculus.

- Eed physically associates with Ruvbl1 (physical association). coimmunoprecipitation, stem cell, embryo, PMID 24457600